Coenzyme Q functions
New Insights on the Uptake and Trafficking of Coenzyme Q. Michael D. Guile, et al. Antioxidants (Basel). 2023 Jul;12(7). PMC10376127, F1

Coenzyme Q functions. (a) Mitochondrial CoQ shuttles electrons in the electron transport chain and is reduced by dehydrogenases in diverse metabolic pathways. CI, Complex I; CII, Complex II; CIII, Complex III; CIV, Complex IV; CV, Complex V; DHODH, dihydroorotate dehydrogenase; GPDH, glyceraldehyde-3-phosphate dehydrogenase; SQR, sulfide:quinone oxidoreductase; CHDH, choline dehydrogenase; PRDH, proline dehydrogenase; ETF, electron transfer flavoprotein; ETFDH, electron transfer flavoprotein dehydrogenase. (b) CoQH2 is present in cellular membranes and lipoproteins and acts as a chain-terminating antioxidant to inhibit both the initiation and propagation steps of lipid autoxidation. CoQH2 or ascorbate regenerate vitamin E from the tocopheroxyl radical. (c) CoQ functions in the plasma membrane redox system (PMRS) with other antioxidants, such as vitamin E and ascorbate. CoQ is reduced by NAD(P)H:quinone oxidoreductase 1 (NQO1), or NADH-cytochrome b5 reductase (cyb5Red). (d) The CoQ reductase ferroptosis suppressor protein 1 (FSP1) regenerates CoQH2 at the plasma membrane to terminate lipid peroxidation and suppress ferroptosis. Created with Biorender.com (accessed on 23 May 2023)

Text mining of the figure suggests these Homo sapiens genes: CHDH, DHODH, C2, PRODH, C3, ETFDH, DMGDH, SARDH, NQO1
